ATP + Indolepyruvate + (Indol-3-yl)pyruvoyl-[peptidyl-carrier protein] <=> ATP + Diphosphate + Didemethylasterriquinone D + Peptidyl-carrier protein
KEGG reaction R13528

## Equation
ATP + Indolepyruvate + (Indol-3-yl)pyruvoyl-[peptidyl-carrier protein] <=> ATP + Diphosphate + Didemethylasterriquinone D + Peptidyl-carrier protein

## Compounds
  ATP (C00002, C10H16N5O13P3)
  Diphosphate (C00013, H4P2O7)
  Indolepyruvate (C00331, C11H9NO3)
  Peptidyl-carrier protein (C21097, HSR)
  (Indol-3-yl)pyruvoyl-[peptidyl-carrier protein] (C23063, C11H8NO2SR)
  Didemethylasterriquinone D (C23064, C22H14N2O4)

## Enzymes
  didemethylasterriquinone D synthase (EC 6.4.1.12)

## Orthologs
  didemethylasterriquinone D synthase (tdiA, K28345)

## Comment
  the second step of two-step reaction (see R13526, R13527+R13528)
